RHEA:37159: 1-(9Z-octadecenoyl)-sn-glycero-3-phosphate + (9Z,12Z)-octadecadienoyl-CoA = 1-(9Z)-octadecenoyl-2-(9Z,12Z)-octadecadienoyl-sn-glycero-3-phosphate + CoA

Left side:
- 1-(9Z-octadecenoyl)-sn-glycero-3-phosphate [1-oleoyl-sn-glycero-3-phosphate(2−)]: CHEBI:74544; formula C21H39O7P, charge -2; SMILES CCCCCCCC/C=C\CCCCCCCC(=O)OC[C@@H](O)COP(=O)([O-])[O-]
- (9Z,12Z)-octadecadienoyl-CoA [linoleoyl-CoA(4−)]: CHEBI:57383; formula C39H62N7O17P3S, charge -4; SMILES CCCCC/C=C\C/C=C\CCCCCCCC(=O)SCCNC(=O)CCNC(=O)[C@H](O)C(C)(C)COP(=O)([O-])OP(=O)([O-])OC[C@H]1O[C@@H](n2cnc3c(N)ncnc32)[C@H](O)[C@@H]1OP(=O)([O-])[O-]
Right side:
- 1-(9Z)-octadecenoyl-2-(9Z,12Z)-octadecadienoyl-sn-glycero-3-phosphate [1-oleoyl-2-linoleoyl-sn-glycero-3-phosphate(2−)]: CHEBI:74563; formula C39H69O8P, charge -2; SMILES CCCCC/C=C\C/C=C\CCCCCCCC(=O)O[C@H](COC(=O)CCCCCCC/C=C\CCCCCCCC)COP(=O)([O-])[O-]
- CoA [coenzyme A(4−)]: CHEBI:57287; formula C21H32N7O16P3S, charge -4; SMILES CC(C)(COP(=O)([O-])OP(=O)([O-])OC[C@H]1O[C@@H](n2cnc3c(N)ncnc32)[C@H](O)[C@@H]1OP(=O)([O-])[O-])[C@@H](O)C(=O)NCCC(=O)NCCS
Reaction SMILES (left to right): CCCCCCCC/C=C\CCCCCCCC(=O)OC[C@@H](O)COP(=O)([O-])[O-].CCCCC/C=C\C/C=C\CCCCCCCC(=O)SCCNC(=O)CCNC(=O)[C@H](O)C(C)(C)COP(=O)([O-])OP(=O)([O-])OC[C@H]1O[C@@H](N2C=NC3=C2N=CN=C3N)[C@H](O)[C@@H]1OP(=O)([O-])[O-]>>CCCCC/C=C\C/C=C\CCCCCCCC(=O)O[C@H](COC(=O)CCCCCCC/C=C\CCCCCCCC)COP(=O)([O-])[O-].CC(C)(COP(=O)([O-])OP(=O)([O-])OC[C@H]1O[C@@H](N2C=NC3=C2N=CN=C3N)[C@H](O)[C@@H]1OP(=O)([O-])[O-])[C@@H](O)C(=O)NCCC(=O)NCCS
Status: approved, chemically balanced.
Gene Ontology function: GO:0003841 1-acylglycerol-3-phosphate O-acyltransferase activity
Specific form of: a 1-acyl-sn-glycero-3-phosphate + an acyl-CoA = a 1,2-diacyl-sn-glycero-3-phosphate + CoA (RHEA:19709)

Enzymes curated in Swiss-Prot (21 proteins, 9 organisms):
- Homo sapiens (Human): AGPAT2, 1-acyl-sn-glycerol-3-phosphate acyltransferase beta (O15120; physiological direction left-to-right; experimental; PMID:21873652); GPAT3, Glycerol-3-phosphate acyltransferase 3 (Q53EU6; physiological direction left-to-right; experimental; PMID:19318427); LPCAT2, Lysophosphatidylcholine acyltransferase 2 (Q7L5N7; physiological direction left-to-right; experimental; PMID:20363836); AGPAT1, 1-acyl-sn-glycerol-3-phosphate acyltransferase alpha (Q99943; physiological direction left-to-right; experimental; PMID:21873652, PMID:9461603); AGPAT3, 1-acyl-sn-glycerol-3-phosphate acyltransferase gamma (Q9NRZ7; physiological direction left-to-right; experimental; PMID:21173190); PNPLA3, 1-acylglycerol-3-phosphate O-acyltransferase PNPLA3 (Q9NST1; physiological direction left-to-right; experimental; PMID:22560221)
- Mus musculus (Mouse): Agpat1, 1-acyl-sn-glycerol-3-phosphate acyltransferase alpha (O35083; physiological direction left-to-right; by similarity); Lpcat2, Lysophosphatidylcholine acyltransferase 2 (Q8BYI6; physiological direction left-to-right; by similarity); Gpat3, Glycerol-3-phosphate acyltransferase 3 (Q8C0N2; physiological direction left-to-right; by similarity); Agpat2, 1-acyl-sn-glycerol-3-phosphate acyltransferase beta (Q8K3K7; physiological direction left-to-right; by similarity); Pnpla3, 1-acylglycerol-3-phosphate O-acyltransferase Pnpla3 (Q91WW7; physiological direction left-to-right; experimental; PMID:22560221); Agpat3, 1-acyl-sn-glycerol-3-phosphate acyltransferase gamma (Q9D517; physiological direction left-to-right; by similarity)
- Bos taurus (Bovine): AGPAT1, 1-acyl-sn-glycerol-3-phosphate acyltransferase alpha (Q95JH2; physiological direction left-to-right; by similarity)
- Danio rerio (Zebrafish) (Brachydanio rerio): lpcat2, Lysophosphatidylcholine acyltransferase 2 (Q502J0; physiological direction left-to-right; by similarity); gpat3, Glycerol-3-phosphate acyltransferase 3 (Q6DG38; physiological direction left-to-right; by similarity)
- Gallus gallus (Chicken): GPAT3, Glycerol-3-phosphate acyltransferase 3 (Q5ZLL8; physiological direction left-to-right; by similarity)
- Ovis aries (Sheep): AGPAT1, 1-acyl-sn-glycerol-3-phosphate acyltransferase alpha (Q95JH0; physiological direction left-to-right; by similarity)
- Pongo abelii (Sumatran orangutan) (Pongo pygmaeus abelii): AGPAT3, 1-acyl-sn-glycerol-3-phosphate acyltransferase gamma (Q5RA57; physiological direction left-to-right; by similarity)
- Rattus norvegicus (Rat): Lpcat2, Lysophosphatidylcholine acyltransferase 2 (P0C1Q3; physiological direction left-to-right; by similarity); Gpat3, Glycerol-3-phosphate acyltransferase 3 (Q4V8J4; physiological direction left-to-right; by similarity)
- Xenopus laevis (African clawed frog): gpat3, Glycerol-3-phosphate acyltransferase 3 (Q68F37; physiological direction left-to-right; by similarity)

Literature: PMID:22560221, PMID:21173190, PMID:21873652, PMID:19318427, PMID:20363836, PMID:9461603
